Dmrt genes integrate sex-specific, spatial, and temporal cues to induce sexually dimorphic differentiation in restricted groups of cells
Dmrt genes in the development and evolution of sexual dimorphism. Artyom Kopp. Trends Genet. ;28(4):175-184. PMC3350790, Figure 1

Dmrt genes integrate sex-specific, spatial, and temporal cues to induce sexually dimorphic differentiation in restricted groups of cells. A. In the D. melanogaster sex comb, dsx is controlled by the splicing-based sex determination pathway (red), the HOX gene Scr and intrasegmental positional cues (green), and presumably by ecdysone signaling that regulates the timing of metamorphosis (purple). dsx induces sex comb development by controlling cell fate decisions and several distinct morphogenetic processes []. B. In C. elegans, dmd-3 and mab-3 are controlled by the sex determination pathway (red), by posterior group HOX genes, Wnt signaling and GATA transcription factors (green), and by the heterochronic pathway (purple). dmd-3 and mab-3 induce male-specific tail differentiation by regulating cell-autonomous morphogenetic processes as well as signaling pathways including TGF-β (sma-3) and Rho kinase (vav-1). In both organisms, arrows indicate either direct or indirect regulation [,].

Possible Homo sapiens genes, matched automatically to the figure's text: TRA, VAV1, RHO
